EC 1.14.17.3: peptidylglycine monooxygenase (BRENDA) (part 4 of 6)
Reaction: peptidylglycine + ascorbate + O2 = peptidyl(2-hydroxyglycine) + dehydroascorbate + H2O
Inhibitors (-) in Homo sapiens: 4-Phenyl-3-butenoic acid (irreversible turnover-dependent inhibition of the enzyme in vitro, at 0.1 mg/ml inhibition in vivo of proliferation of lung cancer cells and Ras-transformed WB rat liver epithelial cells, inhibitor leads to increased gap junction communication in the WB-Ras cells, overview) [Sunman 2004]; 4-phenyl-3-butenoic acid methyl ester (at 0.01 mg/ml inhibition in vivo of proliferation of Ras-transformed WB rat liver epithelial cells, inhibitor leads to increased gap junction communication in the WB-Ras cells, overview) [Sunman 2004]; S-(2-phenylthioacetyl)thioglycolic acid [Merkler 2008]; 4-phenylbut-3-enoic acid (PBA) [Trendel 2008]; diethyldithiocarbamate (DDC) [Trendel 2008]; Disulfiram [Trendel 2008]; (acetyloxy)acetic acid [Morris 2012]; ([(2S)-2-[(2-aminopropanoyl)amino]-3-phenylpropanoyl]oxy)acetic acid [Morris 2012]; ([N-[3-(1-leucylpyrrolidin-2-yl)-3-oxopropanoyl]-L-phenylalanyl]oxy)acetic acid [Morris 2012]; ([N-[3-(1-leucylpyrrolidin-2-yl)-3-oxopropanoyl]glycyl]oxy)acetic acid [Morris 2012]; ([[(2S)-1-(2-aminopropanoyl)pyrrolidin-2-yl]carbonyl]oxy)acetic acid [Morris 2012]; ([[(2S)-1-[[(2-aminopropanoyl)amino]acetyl]pyrrolidin-2-yl]carbonyl]oxy)acetic acid [Morris 2012]; ([[(4-amino-6-methyl-3-oxoheptanoyl)amino]acetyl]oxy)acetic acid [Morris 2012]; [[(2S)-2-(acetylamino)-3-phenylpropanoyl]oxy]acetic acid [Morris 2012, Cao 2011]; [[(2S)-2-([[(2-aminopropanoyl)amino]acetyl]amino)-3-phenylpropanoyl]oxy]acetic acid [Morris 2012]; [[(2S)-2-amino-3-phenylpropanoyl]oxy]acetic acid [Morris 2012]; [[(2S)-pyrrolidin-2-ylcarbonyl]oxy]acetic acid [Morris 2012]; [[(acetylamino)acetyl]oxy]acetic acid [Morris 2012]; [[N-(4-amino-6-methyl-3-oxoheptanoyl)-L-phenylalanyl]oxy]acetic acid [Morris 2012]; (decanoylsulfanyl)acetic acid [Cao 2011]; (dodecanoyloxy)acetic acid [Cao 2011]; decanoyloxyacetic acid [Cao 2011]; [(phenylacetyl)oxy]acetic acid [Cao 2011]; [(phenylacetyl)sulfanyl]acetic acid [Cao 2011]; [[(2S)-2-(acetylamino)-3-phenylpropanoyl]sulfanyl]acetic acid [Cao 2011]; peptide substrate amidation is strikingly sensitive to the exposure of cells to moderate hypoxia [Simpson 2015]; (E)-(4-dimethylamino)cinnamic acid [McIntyre 2016]; (E)-3,4-methylenedioxycinnamic acid [McIntyre 2016]; (E)-4-aminocinnamic acid [McIntyre 2016]; 2-trifluoromethylcinnamic acid [McIntyre 2016]; 3-(3-pyridyl)acrylic acid [McIntyre 2016]; Cinnamic acid (extensive dialysis of bifunctional PAM incubated with cinnamate yielded inactive enzyme unable to catalyze the production of glyoxylate from hippuric acid) [McIntyre 2016]
Inhibitors (-) in Homo sapiens: cinnamic acid and cinnamic acid analogues are inhibitors or inactivators of PHM. The inactivation chemistry of the cinnamates exhibits all the attributes of a suicide-substrate. But no formation of an irreversible linkage between cinnamate and PHM in the inactivated enzyme is detected. Instead reversible formation of a Michael adduct between an active site nucleophile and cinnamate occurs that leads to inactive enzyme. Cinnamates are found in fruits, fruit juices, vegetables and flowers. Protection of PHM against the cinnamate-mediated inactivation by tiopronin. Molecular docking studies, overview [McIntyre 2016]; N-dansyl-4-aminocinnamate (a fluorescent molecule, an inactivator) [McIntyre 2016]; perdeuterated cinnamic acid [McIntyre 2016]; phenylpropynoic acid (i.e. phenylpropiolic acid) [McIntyre 2016]; trans-cinnamic acid [McIntyre 2016]; Urocanic acid [McIntyre 2016]
Ki in Homo sapiens: 0.00051 mM for Disulfiram (DU-145 TIS media) [Trendel 2008]; 0.00065 mM for Disulfiram (PC-3 TIS media) [Trendel 2008]; 0.00113 mM for diethyldithiocarbamate (DU-145 TIS media) [Trendel 2008]; 0.00119 mM for diethyldithiocarbamate (PC-3 TIS media) [Trendel 2008]; 0.0034 mM for 4-phenylbut-3-enoic acid (PC-3 TIS media) [Trendel 2008]; 0.0057 mM for 4-phenylbut-3-enoic acid (DU-145 TIS media) [Trendel 2008]
IC50 in Homo sapiens: 0.000053 mM for diethyldithiocarbamate (PC-3 TIS media) [Trendel 2008]; 0.000096 mM for 4-phenylbut-3-enoic acid (PC-3 TIS media) [Trendel 2008]; 0.00011 mM for diethyldithiocarbamate (DU-145 TIS media) [Trendel 2008]; 0.00068 mM for 4-phenylbut-3-enoic acid (DU-145 TIS media) [Trendel 2008]; 0.009 mM for [[N-(4-amino-6-methyl-3-oxoheptanoyl)-L-phenylalanyl]oxy]acetic acid (pH and temperature not specified in the publication) [Morris 2012]; 0.011 mM for [[(2S)-2-(acetylamino)-3-phenylpropanoyl]oxy]acetic acid (pH and temperature not specified in the publication) [Morris 2012]; 0.038 mM for ([N-[3-(1-leucylpyrrolidin-2-yl)-3-oxopropanoyl]-L-phenylalanyl]oxy)acetic acid (pH and temperature not specified in the publication) [Morris 2012]; 0.16 mM for [[(2S)-2-([[(2-aminopropanoyl)amino]acetyl]amino)-3-phenylpropanoyl]oxy]acetic acid (pH and temperature not specified in the publication) [Morris 2012]; 0.18 mM for ([N-[3-(1-leucylpyrrolidin-2-yl)-3-oxopropanoyl]glycyl]oxy)acetic acid (pH and temperature not specified in the publication) [Morris 2012]; 0.2 mM for ([[(4-amino-6-methyl-3-oxoheptanoyl)amino]acetyl]oxy)acetic acid (pH and temperature not specified in the publication) [Morris 2012]; 0.29 mM for ([[(2S)-1-(2-aminopropanoyl)pyrrolidin-2-yl]carbonyl]oxy)acetic acid (pH and temperature not specified in the publication) [Morris 2012]; 0.37 mM for ([(2S)-2-[(2-aminopropanoyl)amino]-3-phenylpropanoyl]oxy)acetic acid (pH and temperature not specified in the publication) [Morris 2012]; 0.5 mM for [[(2S)-pyrrolidin-2-ylcarbonyl]oxy]acetic acid (pH and temperature not specified in the publication) [Morris 2012]; 1.1 mM for (acetyloxy)acetic acid (pH and temperature not specified in the publication) [Morris 2012]; 1.1 mM for ([[(2S)-1-[[(2-aminopropanoyl)amino]acetyl]pyrrolidin-2-yl]carbonyl]oxy)acetic acid (pH and temperature not specified in the publication) [Morris 2012]; 1.6 mM for [[(2S)-2-amino-3-phenylpropanoyl]oxy]acetic acid (pH and temperature not specified in the publication) [Morris 2012]; 1.8 mM for [[(acetylamino)acetyl]oxy]acetic acid (pH and temperature not specified in the publication) [Morris 2012]; 0.00005 mM for decanoyloxyacetic acid (pH and temperature not specified in the publication) [Cao 2011]; 0.00006 mM for (dodecanoyloxy)acetic acid (pH and temperature not specified in the publication) [Cao 2011]; 0.002 mM for [(phenylacetyl)oxy]acetic acid (pH and temperature not specified in the publication) [Cao 2011]; 0.006 mM for [[(2S)-2-(acetylamino)-3-phenylpropanoyl]oxy]acetic acid (pH and temperature not specified in the publication) [Cao 2011]
IC50 in Homo sapiens: 0.007 mM for (decanoylsulfanyl)acetic acid (pH and temperature not specified in the publication) [Cao 2011]; 0.045 mM for [(phenylacetyl)sulfanyl]acetic acid (pH and temperature not specified in the publication) [Cao 2011]; 0.045 mM for [[(2S)-2-(acetylamino)-3-phenylpropanoyl]sulfanyl]acetic acid (pH and temperature not specified in the publication) [Cao 2011]
KM in Homo sapiens: 0.0044 mM for Trinitrophenyl-D-Tyr-Val-Gly (PC-3 TIS media) [Trendel 2008]; 0.0068 mM for Trinitrophenyl-D-Tyr-Val-Gly (DU-145 TIS media) [Trendel 2008]; 0.0077 mM for N-dansyl-Tyr-Val-Gly (pH 6.5, 37°C) [Handa 2012]; 0.0033 mM for dansyl-L-Tyr-L-Val-Gly (mutant enzyme H107A, in100 mM MES pH 5.5, at 37°C) [Kline 2013]; 0.0082 mM for dansyl-L-Tyr-L-Val-Gly (wild type enzyme, in100 mM MES pH 5.5, at 37°C) [Kline 2013]; 0.0118 mM for dansyl-L-Tyr-L-Val-Gly (mutant enzyme M109I, in100 mM MES pH 5.5, at 37°C) [Kline 2013]; 0.0194 mM for dansyl-L-Tyr-L-Val-Gly (mutant enzyme H108A, in100 mM MES pH 5.5, at 37°C) [Kline 2013]; 0.007 mM for N-[3-(1-leucylpyrrolidin-2-yl)-3-oxopropanoyl]-L-phenylalanylglycine (pH and temperature not specified in the publication) [Morris 2012]; 0.011 mM for N-(4-amino-6-methyl-3-oxoheptanoyl)-L-phenylalanylglycine (pH and temperature not specified in the publication) [Morris 2012]; 0.016 mM for N-acetyl-L-phenylalanylglycine (pH and temperature not specified in the publication) [Morris 2012]; 0.018 mM for alanylglycylvalyl-L-phenylalanylglycine (pH and temperature not specified in the publication) [Morris 2012]; 0.035 mM for alanylglycyl-L-phenylalanylglycine (pH and temperature not specified in the publication) [Morris 2012]; 0.2 mM for alanyl-L-phenylalanylglycine (pH and temperature not specified in the publication) [Morris 2012]; 0.55 mM for N-[3-(1-leucylpyrrolidin-2-yl)-3-oxopropanoyl]glycylglycine (pH and temperature not specified in the publication) [Morris 2012]; 0.86 mM for N-(4-amino-6-methyl-3-oxoheptanoyl)glycylglycine (pH and temperature not specified in the publication) [Morris 2012]; 0.88 mM for L-prolylglycine (pH and temperature not specified in the publication) [Morris 2012]; 0.96 mM for alanylglycylvalyl-L-prolylglycine (pH and temperature not specified in the publication) [Morris 2012]; 1.2 mM for N-acetylglycylglycine (pH and temperature not specified in the publication) [Morris 2012]; 3 mM for alanylglycyl-L-prolylglycine (pH and temperature not specified in the publication) [Morris 2012]; 4 mM for alanyl-L-prolylglycine (pH and temperature not specified in the publication) [Morris 2012]; 6.5 mM for L-phenylalanylglycine (pH and temperature not specified in the publication) [Morris 2012]; 9.9 mM for N-acetylglycine (pH and temperature not specified in the publication) [Morris 2012]; 0.015 mM for N-acetyl-L-phenylalanylglycine (pH and temperature not specified in the publication) [Cao 2011]; 0.2 mM for N-decanoylglycine (pH and temperature not specified in the publication) [Cao 2011]
KM in Homo sapiens: 0.33 mM for N-(Phenylacetyl)glycine (pH and temperature not specified in the publication) [Cao 2011]
kcat in Homo sapiens: 0.35 s-1 for N-dansyl-Tyr-Val-Gly (pH 6.5, 37°C) [Handa 2012]; 0.08 s-1 for dansyl-L-Tyr-L-Val-Gly (mutant enzyme H107A, in100 mM MES pH 5.5, at 37°C) [Kline 2013]; 0.11 s-1 for dansyl-L-Tyr-L-Val-Gly (mutant enzyme H108A, in100 mM MES pH 5.5, at 37°C) [Kline 2013]; 4.6 s-1 for dansyl-L-Tyr-L-Val-Gly (mutant enzyme M109I, in100 mM MES pH 5.5, at 37°C) [Kline 2013]; 13.8 s-1 for dansyl-L-Tyr-L-Val-Gly (wild type enzyme, in100 mM MES pH 5.5, at 37°C) [Kline 2013]
kcat/KM in Homo sapiens: 46.8 mM-1 s-1 for N-dansyl-Tyr-Val-Gly (pH 6.5, 37°C) [Handa 2012]
Specific activity in Homo sapiens: peptidylglycine alpha-amidating and alpha-hydroxylating monooxygenase activities in several tumor tissue extracts, comparison with immunological analysis, overview, highest activity in medullary thyroid carcinoma [Scopsi 1998]; 0.53 µmol/min/mg (purified recombinant enzyme, peptidylglycine alpha-hydroxylating monooxygenase activity) [Satani 2003]
Function in Homo sapiens: physiological function (most mammalian bioactive peptides possess a C-terminal amino acid amide moiety. Amidated peptides are produced in vivo by the enzymatic cleavage of a precursor with a C-terminal glycine residue. The enzyme catalyzes the key step in the oxidation of the glycine-extended precursors to the alpha-amidated peptide) [Handa 2012]; malfunction (the rs13175330 polymorphism of the PAM gene is selected from the ten single nucleotide polymorphisms (SNPs) most strongly associated with blood pressure. The presence of the G allele of the PAM rs13175330 A>G SNP is associated with a higher risk of hypertension after adjustments for age, sex, BMI, smoking, and drinking. The PAM rs13175330 A>G SNP is a candidate gene for hypertension in the Korean population. Additionally, the PAM rs13175330 G allele might be associated with insulin resistance and LDL atherogenicity in patients with hypertension. Phenotypes, overview) [Yoo 2017]; physiological function (peptidylglycine-alpha-amidating monooxygenase (PAM) may play a role in the secretion of atrial natriuretic peptide (ANP), which is a hormone involved in the maintenance of blood pressure. Enzyme PAM is involved in regulation of blood pressure and hypertension) [Yoo 2017]; malfunction (disruption of AP-1-dependent late endosomal trafficking diminishes the ability of PAM to retain copper and produce amidated peptides. Impaired AP-1 function alters luminal copper delivery to PAM. Altered luminal cuproenzyme function may contribute to diseases associated with diminished AP-1 function. Reduced AP-1 function makes 18-kDa fragment amidation more sensitive to inhibition by bathocuproine disulfonate, a cell-impermeant Cu(I) chelator. The endocytic trafficking of PAM is altered, and PAM-1 accumulates on the cell surface when AP-1 levels are reduced) [Bonnemaison 2015]; physiological function (in neuroendocrine cells, ATP7A provides copper to peptidylglycine alpha-amidating monooxygenase (PAM), an essential enzyme that requires copper to catalyze peptide amidation, one of the final steps in the production of bioactive peptides. Trafficking of Atp7a, a copper pump, and the cuproenzyme PAM-1 depend on adaptor protein-1 complex (AP-1). The enzyme is involved in the prohormone POMC processing pathway and constitutive-like secretion, overview. Production of the amidated products of POMC (18-kDa fragment-NH2, JP-NH2, and ACTH(1-13)NH2) requires both PAM and Atp7a) [Bonnemaison 2015]; physiological function (PAM is a bifunctional enzyme, its copper-dependent peptidylglycine alpha-hydroxylating monooxygenase, PHM, domain converts peptidylglycine substrates to peptidyl-alpha-hydroxyglycine intermediates that are subsequently converted into amidated products plus glyoxylate by the zinc-dependent peptidyl-alpha-hydroxyglycine alpha-amidating lyase (PAL) domain. The reaction catalyzed by PHM results in the stereospecific incorporation of one atom of molecular oxygen into the substrate in a reaction that involves two single electron transfer steps. PAM-mediated C-terminal amidation occurs across a range of biologically active endocrine and nervous system peptides and in many cases has been shown to be required for normal biological activity in vivo. Peptidylglycine alpha-amidating monooxygenase (PAM) is solely responsible for catalysis of amidation, a biologically important posttranslational modification. Peptide substrate amidation is strikingly sensitive to the exposure of cells to moderate hypoxia, physiological effects of hypoxia may be PAM-dependent. Because PAM-dependent amidation is irreversible, bi-directional responses that rapidly upregulate and downregulate levels of amidation can only be observed on rapidly turned-over PAM substrates) [Simpson 2015]
Function in Homo sapiens: physiological function (peptidylglycine alpha-amidating monooxygenase (PAM) is a bifunctional enzyme that catalyzes the final reaction in the maturation of alpha-amidated peptide hormones. Peptidylglycine alpha-hydroxylating monooxygenase (PHM) is the PAM domain responsible for the copper-, ascorbate- and O2-dependent hydroxylation of glycine-extended precursor peptides to the active alpha-amidated peptide and glyoxylate. Peptidylamidoglycolate lyase, EC 4.3.2.5, is the PAM domain responsible for the Zn(II)-dependent dealkylation of the alpha-hydroxyglycine-containing precursor to the final alpha-amidated peptide) [McIntyre 2016]; physiological function (PAM is the only known enzyme responsible for the bioconversion of glycine C-terminal prohormones into des-glycine alpha-amidated products and glyoxylate. PAM is a bifunctional, type-II copper monooxygenase that consists of two independent catalytic domains, PHM and PAL. The PAM reaction is a two-step process. Initially, PHM removes the pro-S hydrogen to allow hydroxylation of the alpha-glycyl carbon, resulting in an alpha-hydroxylated intermediate. PHM is a molecular oxygen, Cu(II) and ascorbate (reductant) dependent enzyme. The second catalytic domain, PAL, dealkylates the alpha-hydroxylated intermediate, yielding the alpha-amidated product and glyoxylate. PAM is responsible for the posttranslational modification of many important neuropeptides, including oxytocin, vasopressin, ACTH, alphaMSH, VIP, substance P, neuropeptide Y, cholecystokinin, gastrin, and a large number of other molecules. Hypoglycemic effect of the alpha-amidated analogue of recombinant human insulin) [Zielinski 2016]
Localisation in Homo sapiens: membrane [Scopsi 1998, Sunman 2004, Trendel 2008]; secretory granule (chromaffin granules) [Scopsi 1998]; cytosol [Trendel 2008]; extracellular [Trendel 2008]; endoplasmic reticulum membrane (integral membrane enzyme) [Bonnemaison 2015]; Golgi apparatus (quantification of PAM endocytic trafficking to the trans-Golgi network) [Bonnemaison 2015]; secretory granule [Simpson 2015]
Source tissue in Homo sapiens: bronchial cancer cell [Scopsi 1998]; gastric cancer cell [Scopsi 1998]; gastrinoma cell [Scopsi 1998]; intestinal cancer cell [Scopsi 1998]; medullary thyroid carcinoma cell [Scopsi 1998]; neuroendocrine tumor cell [Scopsi 1998]; pancreatic cancer cell [Scopsi 1998]; heart [Satani 2003]; DU-145 cell [Merkler 2008, Trendel 2008]; CaP cell line [Trendel 2008]; PC-3 cell [Trendel 2008]; DMS-53 cell [Morris 2012]; small cell lung cancer cell [Morris 2012, Cao 2011]; NCI-H889 cell [Cao 2011]; cell culture [Bonnemaison 2015]; neuroendocrine cell [Bonnemaison 2015, Simpson 2015]; H-146 cell [Simpson 2015]; H-69 cell [Simpson 2015]; H727 cell [Simpson 2015]; Kelly cell [Simpson 2015]
Post-translational modification in Homo sapiens: glycoprotein (enzyme contains 2 putative N-glycosylation sites at ASn411 and Asn762, the purified enzyme contains at least 1 sugar chain) [Satani 2003]
Variants in Homo sapiens: M314H (the catalytic activity of the mutant decreases by 96% due to effects on both kcat and KM but it displayed the same activity/pH profile with a maximum around pH 6.0) [Bauman 2011]; H107A (low activity) [Kline 2013]; H108A (low activity) [Kline 2013]; M109I (low activity) [Kline 2013]; identification of naurally occuring single nucleotide polymorphisms (SNPs), including the rs13175330 polymorphism. The presence of the G allele of the gene PAM rs13175330 A>G SNP is associated with a higher risk of hypertension after adjustments for age, sex, BMI, smoking, and drinking. The rs13175330 G allele carriers in the hypertension group treated without antihypertensive therapy (HTN w/o therapy) have significantly higher systolic and diastolic blood pressure than the AA genotype carriers, whereas the G allele carriers in the hypertension group treated with antihypertensive therapy (HTN w/ therapy) show significantly higher diastolic blood pressure. The rs13175330 G allele carriers in the HTN w/o therapy group have significantly increased levels of insulin, insulin resistance, and oxidized low-density lipoprotein (LDL) and significantly decreased LDL-cholesterol levels and LDL particle sizes compared to the AA carriers [Yoo 2017]
Subunits in Homo sapiens: x * 91000, recombinant soluble enzyme, SDS-PAGE [Satani 2003]; the enzyme possesses 2 catalytic domains [Satani 2003]; the specific components of the thioredoxin-hPHMcc-His6 fusion protein are as follows: 11.8 kDa for thioredoxin, 5.9 kDa peptide between thioredoxin and hPHMcc, 35.2 kDa for hPMHcc, a 1.5 kDa peptide on the C-terminal side of hPHMcc, and 0.6 kDa for the His6 tag. The sum of the individual masses are 55 kDa, in agreement with the 52 kDa measure by SDS-PAGE [Handa 2012]
Molecular weight in Homo sapiens: 91000 Da (x * 91000, recombinant soluble enzyme, SDS-PAGE) [Satani 2003]; 100000 Da (PAM, determined by SDS-PAGE and Western blot analysis) [Trendel 2008]
pH optimum in Homo sapiens: 6-7 (assay at, dependent on the substrate used) [Satani 2003]; 6.5 (assay at) [Handa 2012]; 5.8 [Bauman 2011]; 5.8 (the enzyme undergoes loss of activity at lower pHs due to a protonation) [Kline 2013]; 7.4 (in vivo assay at) [Bonnemaison 2015]; 6 (assay at) [McIntyre 2016, Zielinski 2016]
Temperature optimum in Homo sapiens: 37 °C (activity assay) [Trendel 2008]; 37 °C (assay at) [Handa 2012, McIntyre 2016, Zielinski 2016]; 37 °C (in vivo assay at) [Bonnemaison 2015]
Oxidation stability in Homo sapiens: oxygen sensitivity of the peptidylglycine alpha-amidating monooxygenase (PAM) in neuroendocrine cells [Simpson 2015]
Cloning in Homo sapiens: subcloning from human heart lambda-gt10 library in Escherichia coli, soluble recombinant enzyme through elimination of the C-terminal membrane-spanning domain, expression of a soluble form in CHO K-1 cells, excretion of the recombinant enzyme to the cell culture medium [Satani 2003]; production of the catalytic core of human peptidylglycine alpha-hydroxylating monooxygenase (hPHMcc) in Escherichia coli possessing a N-terminal fusion to thioredoxin. Thioredoxin is fused to hPHMcc to enhance the yield of the resulting 52 kDa protein as a soluble and catalytically active enzyme [Handa 2012]; expressed in CHO cells [Bauman 2011]; expressed in CHO DG44 cells [Kline 2013]; gene PAM, DNA and amino acid sequence determination and analysis, genotyping [Yoo 2017]; gene PAM-1, recombinant stable expression in murine AtT-20 cells [Bonnemaison 2015]; gene PAM, stable recombinant expression of PAM in CHO dhfr cells, construction of pCG/dhfr plasmid with added PAMLID gene incorporating the altered leader sequence [Zielinski 2016]
Purification in Homo sapiens: recombinant soluble enzyme from culture medium in a 3-step chromatographic procedure, about 40fold to near homogeneity [Satani 2003]; cell extracts are prepared [Trendel 2008]; thioredoxin-hPHMcc-His6 fusion is purified to homogeneity [Handa 2012]; Poros 20 m HQ anion exchange resin column chromatography [Bauman 2011]; recombinant PAM from CHO dhfr cells by ammonium sulfate fractionation and anion exchange chromatography [Zielinski 2016]
Application in Homo sapiens: medicine (enzyme is an attractive target for anti-tumor compounds) [Sunman 2004]; medicine (PHM is a potential target for the development of inhibitors as drugs for the teratment of human disease) [Merkler 2008]; analysis (enzyme PAM-dependent amidation has the potential to signal oxygen levels in the same range as the hypoxia-inducible factor (HIF) system) [Simpson 2015]; synthesis (usage of the recombinant PAM for insulin analogue amidation producing insulin glargine amide, an insulin derivative that shows a time/effect profile which is distinctly more flat and thus more advantageous than insulin glargine itself. The enzyme is used to modify glycine-extended A22(G)-B31(K)-B32(R) human insulin analogue (GKR). Hypoglycemic activity of amidated and non-amidated insulin is compared) [Zielinski 2016]
Names used in Homo sapiens: bifunctional PAM [Satani 2003]; bifunctional peptidylglycine alpha-amidating monooxygenase [Satani 2003]; PHM [Satani 2003, Klinman 2006, Merkler 2008, Trendel 2008, Bauman 2011, Kline 2013, Morris 2012, Cao 2011, Simpson 2015, McIntyre 2016]; PAM [Sunman 2004, Morris 2012, Cao 2011, Yoo 2017, Bonnemaison 2015, Simpson 2015, McIntyre 2016, Zielinski 2016]; peptidylglycine alpha-monooxygenase [Sunman 2004]; peptidylglycine alpha-hydroxylating-monooxygenase [Klinman 2006]; peptidylglycine alpha-hydroxylating monooxygenase [Merkler 2008, Trendel 2008, Handa 2012, Kline 2013, Morris 2012, Simpson 2015, McIntyre 2016]; PAM (PAM consists of O2-sensitive PHM and peptidyl-alpha-hydroxyglycine alpha-amidating lyase, PAL, activities) [Trendel 2008]; peptidylglycine alpha-amidating monooxygenase [Trendel 2008, Morris 2012, Cao 2011, Bonnemaison 2015, Simpson 2015, Zielinski 2016]; hPHMcc [Handa 2012]; peptidylglycine monooxygenase [Bauman 2011]; peptidylglycine alpha-hydroxylating monooxygenase (subunit of bifunctional peptidylglycine alpha-amidating monooxygenase (PAM)) [Cao 2011]; peptidylglycine-alpha-amidating monooxygenase [Yoo 2017]; PAM-1 [Bonnemaison 2015]

Protein in Xenopus laevis: studied in [Suzuki 1990, Mizuno 1986, Bendig 1986, Takahashi 2003, Foster 2011]; 3 genetic forms, 2 protein forms of amidating enzyme: protein form 1, gene AE-I, has only peptidylglycine alpha-hydroxylating activity, protein form 2, genes AE-III and AE-II, show peptidylglycine alpha-hydroxylating activity and peptidylhydroxylglycine N-C lyase activity [Iwasaki 1993, Suzuki 1993, Shimoi 1992]; peptidylglycine alpha-hydroxylating monooxygenase activity [Takahashi 1998]
Reaction and mechanism in Xenopus laevis: [peptide]-glycine + 2 ascorbate + O2 = [peptide]-(2S)-2-hydroxyglycine + 2 monodehydroascorbate + H2O (mechanism) [Suzuki 1990, Takahashi 1998]; [peptide]-glycine + 2 ascorbate + O2 = [peptide]-(2S)-2-hydroxyglycine + 2 monodehydroascorbate + H2O (ping-pong-mechanism) [Shimoi 1992, Takahashi 1998]
Natural substrates and products in Xenopus laevis: peptidylglycine + ascorbate + O2 -> peptidyl(2-hydroxyglycine) + dehydroascorbate + H2O [Suzuki 1990, Mizuno 1986, Bendig 1986, Iwasaki 1993, Suzuki 1993, Shimoi 1992, Takahashi 1998]; peptide alpha-amidation, enzyme is responsible for formation of peptide C-terminal amide [Takahashi 2003]
Substrates and products in Xenopus laevis: Ala-Ile-Gly-Val-Gly-Ala-Pro-Gly + ascorbate + O2 -> Ala-Ile-Gly-Val-Gly-Ala-Pro-2-hydroxyglycine + dehydroascorbate + H2O [Suzuki 1990, Suzuki 1993]; dansyl-D-Tyr-Val-Gly + ascorbate + O2 -> dansyl-D-Tyr-Val-2-hydroxyglycine + dehydroascorbate + H2O [Suzuki 1990, Iwasaki 1993, Suzuki 1993, Shimoi 1992]; EC 1.14.17.3 is often called peptidylglycine alpha-amidating monooxygenase (PAM) and the alpha-amidated product is mentioned as the product of the reaction, but the alpha-amidation of glycine-extended peptides is a two-step process catalyzed by 2 enzymes: 1. EC 1.14.17.3: production of peptidyl(2-hydroxyglycine) by a copper, molecular oxygen and ascorbate-dependent peptidyl-glycine alpha-hydroxylating monooxygenase (PMH) and 2. conversion of the peptidyl-alpha-hydroxyglycine derivative into an alpha-amidated product at physiological pH by peptidyl-alpha-hydroxyglycine alpha-amidating lyase [Suzuki 1990, Iwasaki 1993, Suzuki 1993, Shimoi 1992, Takahashi 1998]; N-dansyl-L-Tyr-L-Phe-Gly + ascorbate + O2 <=> N-dansyl-L-Tyr-L-Phe-2-hydroxyglycine + dehydroascorbate + H2O [Suzuki 1990, Suzuki 1993]; peptidylglycine + ascorbate + O2 -> peptidyl(2-hydroxyglycine) + dehydroascorbate + H2O (COOH-terminal glycine) [Suzuki 1990, Mizuno 1986, Bendig 1986, Iwasaki 1993, Suzuki 1993, Shimoi 1992, Takahashi 1998]; acetyl-L-Tyr-L-Phe-Gly + ascorbate + O2 <=> acetyl-L-Tyr-L-Phe-2-hydroxyglycine + dehydroascorbate + H2O [Mizuno 1986, Bendig 1986]; peptidylglycine + ascorbate + O2 -> peptidyl(2-hydroxyglycine) + dehydroascorbate + H2O (diverse synthetic substrates with C-terminal glycine) [Mizuno 1986]; peptidylglycine + ascorbate + O2 -> peptidyl(2-hydroxyglycine) + dehydroascorbate + H2O (requirement for O2) [Shimoi 1992]; D-Tyr-Val-Gly + ascorbate + O2 -> D-Tyr-Val-2-hydroxyglycine + dehydroascorbate + H2O [Takahashi 1998]; D-Tyr-Val-Gly + ascorbate + O2 -> D-Tyr-Val-NH2 + glyoxylate + dehydroascorbate + H2O (synthetic substrate) [Takahashi 2003]; hippuric acid + ascorbate + O2 => ? + dehydroascorbate + H2O (synthetic substrate) [Takahashi 2003]; peptide alpha-amidation, the N-terminal substrate structure affects the interaction with the active site of the enzyme [Takahashi 2003]; N-trinitrophenyl-D-Tyr-Val-Gly + ascorbate + O2 -> N-trinitrophenyl-D-Tyr-Val-NH2 + glyoxylate + dehydroascorbate + H2O (synthetic substrate) [Takahashi 2003]; N-acetyl-L-Phe-Gly + ascorbate + O2 -> N-acetyl-L-Phe-2-hydroxyglycine + dehydroascorbate + H2O [Foster 2011]
Substrates and products in Xenopus laevis: O-acetyl-L-mandelyl-Gly + ascorbate + O2 -> O-acetyl-L-mandelyl-2-hydroxyglycine + dehydroascorbate + H2O [Foster 2011]; peptidylglycine + ascorbate + O2 -> peptidyl (S)-2-hydroxyglycine + dehydroascorbate + H2O [Foster 2011]
Cofactors in Xenopus laevis: ascorbate (dependent on) [Suzuki 1990, Mizuno 1986, Bendig 1986, Iwasaki 1993, Suzuki 1993, Shimoi 1992, Takahashi 1998]; ascorbate [Takahashi 2003]
Metals and ions in Xenopus laevis: Cu2+ (a copper protein) [Suzuki 1990, Mizuno 1986]; Cu2+ (Cu2+ is absolutely required for optimal activity) [Suzuki 1990, Mizuno 1986, Shimoi 1992]; Cu2+ [Iwasaki 1993, Suzuki 1993, Takahashi 1998]
Activators (+) in Xenopus laevis: acetate (form 1, AE-I, activates below pH 6.0) [Shimoi 1992]; chloride (form 1, AE-I, activates below pH 6.0) [Shimoi 1992]; Iodide (form 1, AE-I, activates below pH 6.0) [Shimoi 1992]
Inhibitors (-) in Xenopus laevis: EDTA [Suzuki 1990, Mizuno 1986]; dithiothreitol [Mizuno 1986]; D-Tyr-Val-Gly (inhibition above 20 mM of hydroxylation) [Suzuki 1993]; form 1, AE-I, competitive inhibition by tripeptides with C-terminal glycine, most effective is methione within these peptides [Shimoi 1992]; (R)-5-acetamido-4-oxo-6-phenyl-2-hexenoic acid (reversible and irreversible inhibition) [Foster 2011]; (S)-5-acetamido-4-oxo-6-phenyl-2-hexenoic acid (reversible and irreversible inhibition) [Foster 2011]; (S)-5-acetamido-7-methylthio-4-oxo-2-heptenoic acid (reversible and irreversible inhibition) [Foster 2011]; N-acetyl-D-Leu-OCH2COOH (competitive inhibitor) [Foster 2011]; N-acetyl-D-Phe-Gly [Foster 2011]; N-acetyl-L-Leu-OCH2COOH (competitive inhibitor) [Foster 2011]; N-acetyl-L-Phe-OCH2COOH (competitive inhibitor) [Foster 2011]; O-acetyl-D-mandelyl-Gly [Foster 2011]
Ki in Xenopus laevis: 0.0452 mM for N-acetyl-L-Phe-OCH2COOH (pH not specified in the publication, temperature not specified in the publication) [Foster 2011]; 0.054 mM for (S)-5-acetamido-4-oxo-6-phenyl-2-hexenoic acid (pH 6.5, 37°C) [Foster 2011]; 0.057 mM for (S)-5-acetamido-7-methylthio-4-oxo-2-heptenoic acid (pH 6.5, 37°C) [Foster 2011]; 0.0598 mM for N-acetyl-L-Leu-OCH2COOH (pH not specified in the publication, temperature not specified in the publication) [Foster 2011]; 0.06 mM for (R)-5-acetamido-4-oxo-6-phenyl-2-hexenoic acid (pH 6.5, 37°C) [Foster 2011]; 1.3 mM for N-acetyl-D-Phe-Gly (pH not specified in the publication, temperature not specified in the publication) [Foster 2011]; 2.1 mM for N-acetyl-D-Leu-OCH2COOH (pH not specified in the publication, temperature not specified in the publication) [Foster 2011]; 8.1 mM for O-acetyl-D-mandelyl-Gly (pH not specified in the publication, temperature not specified in the publication) [Foster 2011]
KM in Xenopus laevis: 0.0032 mM for N-dansyl-Tyr-Phe-Gly (+ 2 mM L-ascorbate) [Suzuki 1990]; 0.28 mM for L-ascorbate (+ 0.02 mM N-dansyl-Tyr-Phe-Gly) [Suzuki 1990]; 0.00035 mM for acetyl-L-Tyr-L-Phe-Gly (in presence of 0.25 mM ascorbate) [Mizuno 1986]; 3.5 mM for N-dansyl-L-Tyr-L-Phe-Gly (recombinant mutant AE-II, form 2) [Suzuki 1993]; 3.5 mM for N-dansyl-L-Tyr-L-Phe-Gly (reaction product of step 1, substrate of step 2) [Suzuki 1993]; 4.5 mM for N-dansyl-L-Tyr-L-Phe-Gly (recombinant mutant AE-II, form 2) [Suzuki 1993]; 0.0011 mM for N-trinitrophenyl-D-Tyr-Val-Gly (pH 6.0, 37°C, recombinant enzyme) [Takahashi 2003]; 0.057 mM for D-Tyr-Val-Gly (pH 7.5, 37°C, recombinant enzyme) [Takahashi 2003]; 0.61 mM for hippuric acid (pH 5.0, 37°C, recombinant enzyme) [Takahashi 2003]; 0.0079 mM for N-acetyl-L-Phe-Gly (pH not specified in the publication, temperature not specified in the publication) [Foster 2011]; 0.17 mM for O-acetyl-L-mandelyl-Gly (pH not specified in the publication, temperature not specified in the publication) [Foster 2011]

References:
[Suzuki 1990] Suzuki, K.; Shimoi, H.; Iwasaki, Y.; Kawahara, T.; Matsuura, Y.; Nishikawa, Y. Elucidation of amidating reaction mechanism by frog amidating enzyme, peptidylglycine alpha-hydroxylating monooxygenase, expressed in insect cell culture (1990), EMBO J., 9, 4259-4265.
[Mizuno 1986] Mizuno, K.; Sakata, J.; Kojima, M.; Kangawa, K.; Matsuo, H. Peptide C-terminal alpha-amidating enzyme purified to homogeneity from Xenopus laevis skin (1986), Biochem. Biophys. Res. Commun., 137, 984-991.
[Bendig 1986] Bendig, M.M. Post-translational processing in Xenopus oocytes includes carboxyl-terminal amidation (1986), J. Biol. Chem., 261, 11935-11937.
[Scopsi 1998] Scopsi, L.; Lee, R.; Gullo, M.; Collini, P.; Husten, E.J.; Eipper, B.A. Peptidylglycine alpha-amidating monooxygenase in neuroendocrine tumors: its identification, characterization, quantification, and relation to the grade of morphologic differentiation, amidated peptide content, and granin immunocytochemistry (1998), Appl. Immunohistochem., 6, 120-132.
[Iwasaki 1993] Iwasaki, Y.; Shimoi, H.; Saiki, H.; Nishikawa, Y. Tissue-specific molecular diversity of amidating enzymes (peptidylglycine alpha-hydroxylating monooxygenase and peptidylhydroxyglycine N-C lyase) in Xenopus laevis (1993), Eur. J. Biochem., 214, 811-818.
[Suzuki 1993] Suzuki, K.; Ohta, M.; Okamoto, M.; Nishikawa, Y. Functional expression and characterization of a Xenopus laevis peptidylglycine alpha-amidating monooxygenase, AE-II, in insect-cell culture (1993), Eur. J. Biochem., 213, 93-98.
[Shimoi 1992] Shimoi, H.; Kawahara, T.; Suzuki, K.; Iwasaki, Y.; Jeng, A.Y.; Nishikawa, Y. Characterization of a Xenopus laevis skin peptidylglycine alpha-hydroxylating monooxygenase expressed in insect-cell culture (1992), Eur. J. Biochem., 209, 189-194.
[Takahashi 1998] Takahashi, K.; Onami, T.; Noguchi, M. Kinetic isotope effects of peptidylglycine a-hydroxylating mono-oxygenase reaction (1998), Biochem. J., 336, 131-137.
[Satani 2003] Satani, M.; Takahashi, K.; Sakamoto, H.; Harada, S.; Kaida, Y.; Noguchi, M. Expression and characterization of human bifunctional peptidylglycine alpha-amidating monooxygenase (2003), Protein Expr. Purif., 28, 293-302.
[Sunman 2004] Sunman, J.A.; Foster, M.S.; Folse, S.L.; May, S.W.; Matesic, D.F. Reversal of the transformed phenotype and inhibition of peptidylglycine alpha-monooxygenase in Ras-transformed cells by 4-phenyl-3-butenoic acid (2004), Mol. Carcinog., 41, 231-246.
[Takahashi 2003] Takahashi, K.; Satani, M.; Harada, S.; Noguchi, M. Expression and characterization of frog peptidylglycine alpha-hydroxylating monooxygenase (2003), Protein Expr. Purif., 27, 35-41.
[Klinman 2006] Klinman, J.P. The copper-enzyme family of dopamine b-monooxygenase and peptidylglycine a-hydroxylating monooxygenase: Resolving the chemical pathway for substrate hydroxylation (2006), J. Biol. Chem., 281, 3013-3016.
[Merkler 2008] Merkler, D.J.; Asser, A.S.; Baumgart, L.E.; Carballo, N.; Carpenter, S.E.; Chew, G.H.; Cosner, C.C.; Dusi, J.; Galloway, L.C.; Lowe, A.B.; Lowe, E.W.; King, L.; Kendig, R.D.; Kline, P.C.; Malka, R.; Merkler, K.A.; McIntyre, N.R.; Romero, M.; Wilcox, B.J.; Owen, T.C. Substituted hippurates and hippurate analogs as substrates and inhibitors of peptidylglycine alpha-hydroxylating monooxygenase (PHM) (2008), Bioorg. Med. Chem., 16, 10061-10074.
[Trendel 2008] Trendel, J.A.; Ellis, N.; Sarver, J.G.; Klis, W.A.; Dhananjeyan, M.; Bykowski, C.A.; Reese, M.D.; Erhardt, P.W. Catalytically active peptidylglycine alpha-amidating monooxygenase in the media of androgen-independent prostate cancer cell lines (2008), J. Biomol. Screen., 13, 804-809.
[Foster 2011] Foster, M.; Oldham, C.; May, S. Looking glass mechanism-based inhibition of peptidylglycine alpha-amidating monooxygenase (2011), Tetrahedron Asymmetry, 22, 283-293.
[Handa 2012] Handa, S.; Spradling, T.J.; Dempsey, D.R.; Merkler, D.J. Production of the catalytic core of human peptidylglycine alpha-hydroxylating monooxygenase (hPHMcc) in Escherichia coli (2012), Protein Expr. Purif., 84, 9-13.
[Bauman 2011] Bauman, A.T.; Broers, B.A.; Kline, C.D.; Blackburn, N.J. A copper-methionine interaction controls the pH-dependent activation of peptidylglycine monooxygenase (2011), Biochemistry, 50, 10819-10828.
[Kline 2013] Kline, C.D.; Mayfield, M.; Blackburn, N.J. HHM motif at the CuH-site of peptidylglycine monooxygenase is a pH-dependent conformational switch (2013), Biochemistry, 52, 2586-2596.
[Morris 2012] Morris, K.M.; Cao, F.; Onagi, H.; Altamore, T.M.; Gamble, A.B.; Easton, C.J. Prohormone-substrate peptide sequence recognition by peptidylglycine alpha-amidating monooxygenase and its reflection in increased glycolate inhibitor potency (2012), Bioorg. Med. Chem. Lett., 22, 7015-7018.
[Cao 2011] Cao, F.; Gamble, A.; Kim, H.; Onagi, H.; Gresser, M.; Kerr, J.; Easton, C. Potent and selective inhibitors of human peptidylglycine alpha-amidating monooxygenase (2011), MedChemComm, 2, 760-763.
[Yoo 2017] Yoo, H.J.; Kim, M.; Kim, M.; Chae, J.S.; Lee, S.H.; Lee, J.H. The peptidylglycine-alpha-amidating monooxygenase (PAM) gene rs13175330 A>G polymorphism is associated with hypertension in a Korean population (2017), Hum. Genomics, 11, 29 .
[Bonnemaison 2015] Bonnemaison, M.L.; Baeck, N.; Duffy, M.E.; Ralle, M.; Mains, R.E.; Eipper, B.A. Adaptor protein-1 complex affects the endocytic trafficking and function of peptidylglycine alpha-amidating monooxygenase, a luminal cuproenzyme (2015), J. Biol. Chem., 290, 21264-21279 .
[Simpson 2015] Simpson, P.D.; Eipper, B.A.; Katz, M.J.; Gandara, L.; Wappner, P.; Fischer, R.; Hodson, E.J.; Ratcliffe, P.J.; Masson, N. Striking oxygen sensitivity of the peptidylglycine alpha-amidating monooxygenase (PAM) in neuroendocrine cells (2015), J. Biol. Chem., 290, 24891-24901 .
[McIntyre 2016] McIntyre, N.R.; Lowe, E.W.; Battistini, M.R.; Leahy, J.W.; Merkler, D.J. Inactivation of peptidylglycine alpha-hydroxylating monooxygenase by cinnamic acid analogs (2016), J. Enzyme Inhib. Med. Chem., 31, 551-562 .
[Zielinski 2016] Zielinski, M.; Wojtowicz-Krawiec, A.; Mikiewicz, D.; Kesik-Brodacka, M.; Cecuda-Adamczewska, V.; Marciniak-Rusek, A.; Sokolowska, I.; Lukasiewicz, N.; Gurba, L.; Odrowaz-Sypniewski, M.; Baran, P.; Plucienniczak, G.; Plucienniczak, A.; Borowicz, P.; Szewczyk, B. Expression of recombinant human bifunctional peptidylglycine alpha-amidating monooxygenase in CHO cells and its use for insulin analogue modification (2016), Protein Expr. Purif., 119, 102-109 .